VPS18 (vacuolar protein sorting 18 homolog (S. cerevisiae))
Signalling relations curated in SPIKE. Organism: Homo sapiens.

- Interacts with: CCNA1 (Y2H) [PMID 17145710, 17353931]; UVRAG (IP) [PMID 20562859]; STX7 (IP) [PMID 16189514]; MON1A (IP) [PMID 16713569]